Protopanaxadiol-type-3OH-ginsenosides (cpd36576) in ModelSEED biochemistry

formula C30H51O3R, charge 0; SMILES *OC(C)(CCC=C(C)C)[C@H]1CC[C@]2(C)[C@@H]1[C@H](O)C[C@@H]1[C@@]3(C)CC[C@H](O)C(C)(C)[C@@H]3CC[C@]12C

Synonyms: a protopanaxadiol-type ginsenoside with no glycosidic modification at position 3

MetaCyc Protopanaxadiol-type-3OH-ginsenosides

Formed in:
- H2O + 3Glc-Protopanaxadiol-ginsenosides <=> D-Glucose + Protopanaxadiol-type-3OH-ginsenosides (rxn45830)
- 2 H2O + 3GlcGlc-Protopanaxadiol-ginsenosides <=> 2 D-Glucose + Protopanaxadiol-type-3OH-ginsenosides (rxn46967)